Retrotranslocation complex

Organism: Homo sapiens

Subunits
Derlin-1 (DERL1, UniProt Q9BUN8). Functional component of endoplasmic reticulum-associated degradation (ERAD) for misfolded lumenal proteins. May act by forming a channel that allows the retrotranslocation of misfolded proteins into the cytosol where they are ubiquitinated and degraded by the proteasome. May mediate the interaction between VCP and the degradation substrate. In case of infection by cytomegaloviruses, it plays a central role in the export from the ER and subsequent degradation of MHC class I heavy chains via its interaction with US11 viral protein, which recognizes and associates with MHC class I heavy chains. Also participates in the degradation process of misfolded cytomegalovirus US2 protein.
Gem-associated protein 4 (GEMIN4, UniProt P57678). The SMN complex plays a catalyst role in the assembly of small nuclear ribonucleoproteins (snRNPs), the building blocks of the spliceosome. Thereby, plays an important role in the splicing of cellular pre-mRNAs. Most spliceosomal snRNPs contain a common set of Sm proteins SNRPB, SNRPD1, SNRPD2, SNRPD3, SNRPE, SNRPF and SNRPG that assemble in a heptameric protein ring on the Sm site of the small nuclear RNA to form the core snRNP. In the cytosol, the Sm proteins SNRPD1, SNRPD2, SNRPE, SNRPF and SNRPG are trapped in an inactive 6S pICln-Sm complex by the chaperone CLNS1A that controls the assembly of the core snRNP. Dissociation by the SMN complex of CLNS1A from the trapped Sm proteins and their transfer to an SMN-Sm complex triggers the assembly of core snRNPs and their transport to the nucleus.
E3 ubiquitin-protein ligase synoviolin (SYVN1, UniProt Q86TM6), EC 6.3.2.-. Acts as an E3 ubiquitin-protein ligase which accepts ubiquitin specifically from endoplasmic reticulum-associated UBC7 E2 ligase and transfers it to substrates, promoting their degradation. Component of the endoplasmic reticulum quality control (ERQC) system also called ER-associated degradation (ERAD) involved in ubiquitin-dependent degradation of misfolded endoplasmic reticulum proteins. Also promotes the degradation of normal but naturally short-lived proteins such as SGK. Protects cells from ER stress-induced apoptosis. Protects neurons from apoptosis induced by polyglutamine-expanded huntingtin (HTT) or unfolded GPR37 by promoting their degradation. Sequesters TP53 in the cytoplasm and promotes its degradation, thereby negatively regulating its biological function in transcription, cell cycle regulation and apoptosis